Pathway figure: TNFAIP3 in M2 Macrophage Attenuates Subretinal Fibrosis in Laser-Induced Murine Model
Paper: TNFAIP3 in M2 Macrophage Attenuates Subretinal Fibrosis in Laser-Induced Murine Model. Qin Zhao, et al. Invest Ophthalmol Vis Sci. 2026 May;67(5). PMC13182861, F9
Text mining of the figure suggests these Homo sapiens genes: TNFAIP3, EBP, ARG1, TGFB1, RPE
Text mining of the figure suggests these Mus musculus genes: Tnfaip3, Sp2, Ebp, Arg1, Tgfb1, Rpe

Caption: A schematic diagram illustrating the mechanism by which TNFAIP3 in macrophages modulates M2 polarization via the NF-κB/Spi1/C/EBPβ signaling pathway, thereby suppressing TGF-β1 expression and attenuating subretinal fibrosis of CNV lesions
